Regulator: ZRANB1
Type: protein
Organism: Homo sapiens
Identifier: Q9UGI0
Protein name: Ubiquitin thioesterase ZRANB1

Targets:
ZRANB1 up-regulates the activity of UVRAG by deubiquitination. PMID 30686098
ZRANB1 down-regulates the activity of TWIST1 by deubiquitination. PMID 29748601